MNXR166217: lysoplasmalogenase

Reaction: a 1-O-(1Z-alkenyl)-sn-glycero-3-phosphocholine (MNXM1107884) + H2O (WATER) = sn-glycerol 3-phosphocholine (MNXM1369256) + a 2,3-saturated aldehyde (MNXM162640)
Not balanced or not checked.
Compounds:
- a 1-O-(1Z-alkenyl)-sn-glycero-3-phosphocholine (MNXM1107884; chebi:77287), C10H21NO6P*, charge 0, SMILES [*]/C=C\OC[C@@H](O)COP(=O)([O-])OCC[N+](C)(C)C
- H2O (WATER; mnx:WATER), H2O, charge 0, SMILES [H]O[H]
- sn-glycerol 3-phosphocholine (MNXM1369256; chebi:16870), C8H20NO6P, charge 0, SMILES C[N+](C)(C)CCOP(=O)([O-])OC[C@H](O)CO
- a 2,3-saturated aldehyde (MNXM162640; chebi:73359), C2H3O*, charge 0, SMILES [*]CC=O
EC numbers: 3.3.2.2 (lysoplasmalogenase)

The same reaction in each source database:
- Rhea 22544: a 1-O-(1Z-alkenyl)-sn-glycero-3-phosphocholine + H2O = a 2,3-saturated aldehyde + sn-glycerol 3-phosphocholine
